S-adenosyl-L-methionine biosynthesis in Cronobacter sakazakii (strain ATCC BAA-894) (Enterobacter sakazakii)

Class: Amino-acid biosynthesis

Sub-pathway: S-adenosyl-L-methionine from L-methionine
Step 1 of 1: S-adenosylmethionine synthase, gene metK (ESA_00400), UniProt A7MJQ6, EC 2.5.1.6
  L-methionine + ATP + H2O = S-adenosyl-L-methionine + phosphate + diphosphate [RHEA:21080]
  Cofactors: Mg(2+), K(+)
  Location: Cytoplasm
  Function: Catalyzes the formation of S-adenosylmethionine (AdoMet) from methionine and ATP. The overall synthetic reaction is composed of two sequential steps, AdoMet formation and the subsequent tripolyphosphate hydrolysis which occurs prior to release of AdoMet from the enzyme.
  Evidence for the pathway: by sequence model
